Reaction class: C1c-C1c:*-*:C1b+C5a+O1a-C1b+C5a+O1a
KEGG reaction class RC03416 (atom-type changes at the reaction centre, the different atoms and the matched atoms)

Substrate-product pairs:
* Erythrulose 1-phosphate / D-Erythrulose 1-phosphate

Reactions:
* D-Erythrulose 1-phosphate <=> Erythrulose 1-phosphate (R11330)
